Relations of Homo sapiens JAK3 in INOH, through Pathway Commons
The pairs below are inferred automatically from reactions and complexes. Any citations are for those, not for the pair itself. Where INOH names a whole class, such as kinases, every member is listed, tested or not.

JAK3 changes the state of AKT1 [PMID 1652056, 7637810, 7982920, 8052307, 8524413, 8617294 and 66 more]; AKT2 [PMID 1652056, 7982920, 8052307, 9029085, 9307042, 9512493 and 27 more]; AKT3 [PMID 1652056, 7982920, 8052307, 9029085, 9307042, 9512493 and 27 more].
JAK3 controls phosphorylation of AKT1 [PMID 8524413, 8617294, 8978681, 9065430, 9108028, 9109420 and 14 more]; AKT2 [PMID 15996891, 16303314]; AKT3 [PMID 15996891, 16303314].